Regulon: T-box(Gly) regulon
Species: Streptococcus suis 05ZYH33
Database: RegPrecise 3
Biological process: Amino acid metabolism
Effector: Gly-tRNA
Regulator family: RF00230
Regulog: T-box(Gly) - Streptococcaceae
Regulator type: RNA regulatory element
Size: 4 genes in 1 operons
Method: comparative genomics reconstruction; positions are relative to the first gene's start codon

Regulated operons:
Operon SSU05_1766-glyQ-glyS-ylaC
  Element: AATACTAAGCATGAA... at -198 (score 46.8)
  SSU05_1766: Phage envelope protein
  glyQ (SSU05_1765): Glycyl-tRNA synthetase alpha chain (EC 6.1.1.14)
  glyS (SSU05_1764): Glycyl-tRNA synthetase beta chain (EC 6.1.1.14)
  ylaC (SSU05_1763): hypothetical protein
